# References for The Delta-Proteobacterial Porin (Delta-Porin) Family (TC 1.B.61)

Zeng, L., E. Wooton, D.A. Stahl, and P.J. Walian. (2017). Identification and Characterization of the Major Porin of Desulfovibrio vulgaris Hildenborough. J. Bacteriol. [Epub: Ahead of Print]